Curated chemical-gene interactions, Comparative Toxicogenomics Database
Organism: Danio rerio

The compound results in decreased expression of mRNA:
- ctnnb1, gad1b, gap43, gfap, glsa, glud1a, glula, lef1, neurog1, park7, th2 (PMID 36341947)

The compound results in increased expression of mRNA:
- glipr1a, lrrk2, nes, pink1, slc18a2 (PMID 36341947)

The compound results in increased activity of protein:
- ache, atad1a, sod1 (PMID 36341947)

The compound results in decreased activity of protein:
- cat (PMID 36341947)

Interactions in context:
- astaxanthine inhibits the reaction [the compound results in increased expression of GLIPR1A mRNA] (PMID 36341947)
- astaxanthine inhibits the reaction [the compound results in increased expression of LRRK2 mRNA] (PMID 36341947)

Effects on cell and tissue processes:
- the compound results in increased apoptotic process, in Head (PMID 36341947)
- [the compound affects embryo development] which affects bone development, in Embryo, Nonmammalian, Tail (PMID 34838787)
- [the compound affects embryo development] which affects developmental growth, in Embryo, Nonmammalian (PMID 34838787)
- the compound affects embryo development, in Embryo, Nonmammalian (PMID 34838787)
- the compound results in increased membrane lipid catabolic process, in Head (PMID 36341947)
- the compound results in increased negative regulation of canonical Wnt signaling pathway, in Head (PMID 36341947)
- astaxanthine inhibits the reaction [the compound results in increased reactive oxygen species biosynthetic process], in Head (PMID 36341947)
- the compound results in increased reactive oxygen species biosynthetic process, in Head (PMID 36341947)
- the compound results in increased reactive oxygen species biosynthetic process, in Heart (PMID 36341947)
- the compound results in increased reactive oxygen species biosynthetic process, in Eye (PMID 36341947)
- the compound affects regulation of heart rate, in Embryo, Nonmammalian (PMID 34838787)
- the compound affects the reaction [N-ethylpentylone affects regulation of heart rate], in Heart (PMID 33667508)
- the compound inhibits the reaction [Epinephrine affects regulation of heart rate], in Embryo, Nonmammalian (PMID 34838787)

Compound: Propranolol (MeSH D011433)
